L-proline biosynthesis in Mycobacterium bovis (strain ATCC BAA-935 / AF2122/97)

Class: Amino-acid biosynthesis

Sub-pathway: L-glutamate 5-semialdehyde from L-glutamate
Step 1 of 2: Glutamate 5-kinase, gene proB (BQ2027_MB2466C), UniProt P59958, EC 2.7.2.11
  L-glutamate + ATP = L-glutamyl 5-phosphate + ADP [RHEA:14877]
  Location: Cytoplasm
  Function: Catalyzes the transfer of a phosphate group to glutamate to form L-glutamate 5-phosphate.
  Evidence for the pathway: by sequence model
Step 2 of 2: Gamma-glutamyl phosphate reductase, gene proA (BQ2027_MB2451C), UniProt P65789, EC 1.2.1.41
  L-glutamate 5-semialdehyde + phosphate + NADP(+) = L-glutamyl 5-phosphate + NADPH + H(+) [RHEA:19541]
  Location: Cytoplasm
  Function: Catalyzes the NADPH-dependent reduction of L-glutamate 5-phosphate into L-glutamate 5-semialdehyde and phosphate. The product spontaneously undergoes cyclization to form 1-pyrroline-5-carboxylate.
  Evidence for the pathway: by sequence model
